Curated chemical-gene interactions, Comparative Toxicogenomics Database
Organism: Oryctolagus cuniculus

The compound results in decreased expression of mRNA:
- ACAN, MMP13 (PMID 23772162)
- CXCL8 (PMID 23661603)

The compound results in decreased phosphorylation of protein:
- MAPK1, MAPK3 (PMID 19108833)

The compound results in decreased expression of protein:
- TLR2 (PMID 23661603)

Interactions in context:
- the compound inhibits the reaction [iopromide results in decreased activity of CAT protein] (PMID 36565226)
- the compound inhibits the reaction [Dietary Fats results in increased secretion of IL1B protein] (PMID 24377894)
- the compound inhibits the reaction [Dietary Fats results in increased secretion of IL6 protein] (PMID 24377894)
- the compound results in decreased activity of and results in decreased phosphorylation of MTOR protein (PMID 19108833)
- the compound results in decreased activity of and results in decreased phosphorylation of PDPK1 protein (PMID 19108833)
- the compound results in decreased activity of and results in decreased phosphorylation of RPS6KB1 protein (PMID 19108833)
- the compound inhibits the reaction [Dietary Fats results in increased secretion of TNF protein] (PMID 24377894)

Effects on cell and tissue processes:
- the compound inhibits the reaction [[iopromide affects arginine metabolic process] which results in increased abundance of N,N-dimethylarginine], in Blood (PMID 36565226)
- the compound inhibits the reaction [[iopromide affects arginine metabolic process] which results in increased abundance of symmetric dimethylarginine], in Blood (PMID 36565226)
- the compound inhibits the reaction [iopromide results in decreased B cell proliferation], in Blood (PMID 36565226)
- the compound inhibits the reaction [[iopromide affects creatinine metabolic process] which results in increased abundance of Creatinine], in Serum (PMID 36565226)
- the compound affects defense response to Gram-positive bacterium, in Cornea (PMID 23661603)
- the compound inhibits the reaction [[iopromide results in increased detection of oxidative stress] which results in decreased abundance of Glutathione], in Blood (PMID 36565226)
- the compound inhibits the reaction [[iopromide results in increased detection of oxidative stress] which results in decreased abundance of Glutathione], in Kidney (PMID 36565226)
- the compound inhibits the reaction [[iopromide results in increased detection of oxidative stress] which results in increased abundance of Malondialdehyde], in Blood (PMID 36565226)
- the compound inhibits the reaction [[iopromide results in increased detection of oxidative stress] which results in increased abundance of Malondialdehyde], in Kidney (PMID 36565226)
- the compound affects negative regulation of inflammatory response, in Cornea (PMID 23661603)
- the compound inhibits the reaction [Dietary Fats affects positive regulation of cytokine production involved in inflammatory response], in Serum (PMID 24377894)
- the compound inhibits the reaction [Dietary Fats affects positive regulation of ERK1 and ERK2 cascade] (PMID 24377894)
- the compound inhibits the reaction [Dietary Fats affects positive regulation of I-kappaB kinase/NF-kappaB signaling] (PMID 24377894)
- the compound inhibits the reaction [Dietary Fats affects positive regulation of interleukin-1 beta production], in Serum (PMID 24377894)
- the compound inhibits the reaction [Dietary Fats affects positive regulation of interleukin-6 production], in Serum (PMID 24377894)
- the compound inhibits the reaction [Dietary Fats affects positive regulation of JNK cascade] (PMID 24377894)
- the compound inhibits the reaction [Dietary Fats affects positive regulation of p38MAPK cascade] (PMID 24377894)
- the compound inhibits the reaction [Dietary Fats affects positive regulation of tumor necrosis factor production], in Serum (PMID 24377894)

Compound: Resveratrol (MeSH D000077185)
